Organism: Mus musculus
Source: PhosphoSitePlus regulatory sites

Modified sites with a known effect (1):
- Y207 phosphorylation: IPEPAHAyAQPQTTT | process: carcinogenesis, induced; cell growth, induced; apoptosis, inhibited; signaling pathway regulation | note: RAF-MEK-ERK pathway | PMID 22169110

Protein: Crkl (Crk like proto-oncogene, adaptor protein)
Protein type: Adaptor/scaffold; Motility/polarity/chemotaxis
UniProt: P47941
